ARF6 (Homo sapiens): relations recorded in Comparative Toxicogenomics Database
Gene-to-gene relations here were derived automatically, often by joining two papers through a shared chemical. They need not mean that one gene acts on the other.

ARF6 catalyses a step that precedes the step catalysed by SOD2 [PMID 10931844, 15964507, 16619034, 17895890, 18930813, 19265433 and 2 more].
ARF6 changes the state of CCL2 [PMID 10931844, 19158351]; COMMD1 [PMID 16280360, 18940794]; GH1 [PMID 12471042, 16280360]; SERPINE1 [PMID 10931844, 11681624]; TGFB1 [PMID 10931844, 19268487].
ARF6 controls consumption of diquat [PMID 10931844]; paraquat [PMID 10931844].
ARF6 controls production of superoxide [PMID 10931844].
ARF6 has its expression controlled by MIR149 [PMID 28238728].
ARF6 has its state changed by ADIPOQ [PMID 19081562, 27156127]; AKR1C3 [PMID 19010312, 20036328, 27156127]; BMP15 [PMID 22366471, 27156127]; BMP2 [PMID 23313114, 27156127]; CGA [PMID 19501113, 20378682, 22451503, 27156127]; CGB3 [PMID 8263139, 18191855, 19368227, 20130263, 22429990, 22461451 and 2 more]; CGB5 [PMID 8263139, 18191855, 19368227, 20130263, 22429990, 22461451 and 2 more]; CGB8 [PMID 8263139, 18191855, 19368227, 20130263, 22429990, 22461451 and 2 more]; COMT [PMID 15288375, 27156127]; CYP19A1 [PMID 9435150, 16024248, 16030167, 16054388, 16569475, 21259292 and 4 more]; CYP1A1 [PMID 27156127, 31374317]; CYP2C19 [PMID 9714305, 27156127]; ESR1 [PMID 1652056, 7982920, 8052307, 9029085, 9307042, 9593664 and 29 more]; ESRRA [PMID 20351196, 27156127]; FGF8 [PMID 27156127]; FGF9 [PMID 22798350, 27156127]; FSHB [PMID 8263139, 17028438, 18535249, 19081562, 19501113, 22067323 and 12 more]; GDF9 [PMID 22366471, 27156127]; HSD17B1 [PMID 16054388, 18855374, 27156127]; HSD17B12 [PMID 16166196, 17280614, 17641292, 27156127]; HSD17B2 [PMID 16054388, 27156127]; HSD17B4 [PMID 16054388, 27156127]; HSD17B7 [PMID 16054388, 27156127]; IGF1 [PMID 17656051, 19081562, 21239528, 21315524, 22798350, 23152920 and 2 more]; IGF2 [PMID 24055520, 27156127].
ARF6 has its state changed by LHB [PMID 8263139, 19394185, 23433069, 27156127]; NAMPT [PMID 23315983, 27156127]; PRL [PMID 2943108, 12650681, 27156127]; SULT1E1 [PMID 27156127]; TGFB1 [PMID 18635743, 27156127]; TNF [PMID 16030167, 27156127].
ARF6 is affected by 17beta-estradiol [PMID 27156127, 31614463]; 2,3-Diphosphoglycerate [PMID 10931844]; Bisphenol B [PMID 34186270]; Glyphosate [PMID 31295307]; N(alpha)-methyl-L-tryptophan [PMID 31054353]; N-formyl-L-methionyl-L-leucyl-L-phenylalanine [PMID 10931844]; aflatoxin B1 [PMID 19770486, 27153756]; all-trans-retinoic acid [PMID 15498508]; aluminium trifluoride [PMID 16280360]; benzo[a]pyrene [PMID 20106945]; benzo[a]pyrene diol epoxide I [PMID 20382639]; bisphenol A [PMID 28238728, 33221593, 34186270]; bortezomib [PMID 20977926]; butan-1-ol [PMID 10931844]; cyclosporin A [PMID 25562108]; decabromodiphenyl ether [PMID 31675489]; diethylstilbestrol [PMID 36621641]; doxorubicin [PMID 29803840]; ivermectin [PMID 32959892]; lithium chloride [PMID 15711924]; paracetamol [PMID 27761495]; phenobarbital [PMID 19159669, 23091169]; phorbol 13-acetate 12-myristate [PMID 10931844, 16280360]; propranolol [PMID 16280360]; tamibarotene [PMID 15498508].
ARF6 is affected by tert-butyl hydroperoxide [PMID 15336504]; urethane [PMID 28818685]; valproic acid [PMID 23179753, 29154799, 29501571].
ARF6 is in a complex with ESR1.